Organism: Homo sapiens
Source: DisGeNet, disease

Members (2):
COL1A2, FLNA

Category: Ehlers-Danlos syndrome, cardiac valvular form